Relations between molecules in a Homo sapiens pathway from PathBank.
These relations were computed from reaction records, so a cited paper may support only one of the underlying steps.

- Each of ADH1A, HAAO catalyses a step that precedes the step catalysed by COMT.
- ALDH3A1 catalyses a step that precedes the step catalysed by COMT [PMID 1847521, 2071588, 11306106].
- AOC1 catalyses a step that precedes the step catalysed by ALDH3A1 [PMID 2071588, 8920635, 9653080, 10344773, 11306106, 12072962 and 1 more].
- COMT catalyses a step that precedes the step catalysed by MAOA [PMID 1847521, 3996536, 4398930, 7057187, 8515683, 8920635 and 8 more].
- DBH catalyses a step that precedes the step catalysed by COMT [PMID 567644, 14416204, 17880176]; MAOA [PMID 567644, 8920635, 9653080, 11812236, 14416204, 15035803]; PNMT [PMID 567644, 11900856, 13863458, 14416204].
- DCT catalyses a step that precedes the step catalysed by TYR [PMID 11171088].
- DDC catalyses a step that precedes the step catalysed by AOC1; DBH [PMID 567644, 4091266, 14416204]; MAOA [PMID 1540578, 2590185, 2764901, 4091266, 6408492, 8211186 and 3 more].
- GOT1 catalyses a step that precedes the step catalysed by TAT [PMID 6128088, 7460273, 7999802, 27827456].
- GSTZ1 catalyses a step that precedes the step catalysed by FAH [PMID 1998338, 2195095, 5027618, 8364576, 9396740, 10373324 and 5 more].
- HGD catalyses a step that precedes the step catalysed by GSTZ1 [PMID 8782815, 9396740, 10373324, 10876237, 11327815, 12852784 and 4 more].
- HPD catalyses a step that precedes the step catalysed by HGD [PMID 3037254, 5487549, 8782815, 9728330, 10876237, 10942115 and 8 more].
- MAOA catalyses a step that precedes the step catalysed by ADH1A [PMID 3466164, 8920635, 9653080, 15035803]; ALDH3A1 [PMID 2071588, 3753983, 4156831, 6422947, 8255365, 8920635 and 9 more].
- PNMT catalyses a step that precedes the step catalysed by COMT [PMID 11900856, 13863458, 17880176]; MAOA [PMID 8920635, 9653080, 15035803].
- TAT catalyses a step that precedes the step catalysed by DDC, MIF; GOT1 [PMID 6128088, 7460273, 7999802, 27827456]; HPD [PMID 3037254, 5487549, 6128088, 7999802, 9728330, 10942115 and 7 more].
- TYR catalyses a step that precedes the step catalysed by DBH.
- Each of 3,4-dihydroxyphenylethyleneglycol, 3,4-dihydroxymandelic acid, (3,4-dihydroxyphenyl)acetic acid is consumed under control of COMT [PMID 11160877].
- Each of Thuringione, N(2)-[4-(indol-3-yl)butanoyl]-L-glutamine, 3-Methoxytyramine is consumed under control of MAOA.
- 5,6,7,8-tetrahydrobiopterin is consumed under control of DDC.
- Each of water, 4-fumarylacetoacetic acid is consumed under control of FAH.
- dioxygen is consumed under control of DBH, HGD, HPD.
- S-adenosyl-L-methionine is consumed under control of PNMT.
- tyramine is consumed under control of AOC1, TYR; MAOA [PMID 10647887, 21405131].
- L-dopa is consumed under control of DDC; TYR [PMID 5294951, 23053666].
- L-dopachrome is consumed under control of DCT, TYR.
- 4-hydroxyphenylpyruvic acid is consumed under control of HPD, MIF, TAT.
- L-glutamic acid is consumed under control of TAT.
- L-aspartic acid is consumed under control of GOT1.
- L-tyrosine is consumed under control of DDC; TAT [PMID 1973834].
- dopamine is consumed under control of COMT [PMID 11160877]; DBH; MAOA [PMID 26721607].
- (R)-noradrenaline is consumed under control of COMT [PMID 11160877]; MAOA [PMID 10647887, 18361446, 21405131]; PNMT.
- 5,6-dihydroxyindole-2-carboxylic acid is consumed under control of TYR.
- 5,6-dihydroxyindole is consumed under control of TYR [PMID 1429711, 3089298, 7813420, 9758418, 16965273, 17083485 and 2 more].
- 3,4-dihydroxymandelaldehyde is consumed under control of ADH1A [PMID 3466164]; ALDH3A1 [PMID 10424772, 12616643].
- 3-methoxy-4-hydroxyphenylglycolaldehyde is consumed under control of ALDH3A1.
- 3,4-dihydroxyphenylacetaldehyde is consumed under control of HAAO.
- (4-hydroxy-3-methoxyphenyl)acetaldehyde is consumed under control of ALDH3A1 [PMID 6422947, 9732974].
- guaiacol is consumed under control of COMT.
- (R)-adrenaline is consumed under control of COMT [PMID 10064789, 11160877]; MAOA.
- L-ascorbic acid is consumed under control of DBH.
- 2-oxoglutaric acid is consumed under control of GOT1, TAT.
- homogentisic acid is consumed under control of HGD.
- 4-maleylacetoacetic acid is consumed under control of GSTZ1.
- 3,4-dihydroxyphenylethyleneglycol is used to produce Vanylglycol, catechol.
- Each of Thuringione, N(2)-[4-(indol-3-yl)butanoyl]-L-glutamine is used to produce 3-methoxy-4-hydroxyphenylglycolaldehyde, ammonia, hydrogen peroxide.
- 5,6,7,8-tetrahydrobiopterin is used to produce 4a-hydroxytetrahydrobiopterin [PMID 2575455, 8101641, 8889590, 9450897, 9642259, 9920892 and 5 more]; dopamine.
- Each of water, 4-fumarylacetoacetic acid is used to produce acetoacetic acid, fumaric acid.
- dioxygen is used to produce (R)-noradrenaline, 4-maleylacetoacetic acid, carbon dioxide, dehydroascorbic acid, homogentisic acid, water.
- S-adenosyl-L-methionine is used to produce S-adenosyl-L-homocysteine [PMID 1528988, 1594447, 1847521, 1965190, 2001229, 2403362 and 29 more]; (R)-adrenaline.
- tyramine is used to produce (4-hydroxy-3-methoxyphenyl)acetaldehyde, L-dopa, dopamine; ammonia, hydrogen peroxide [PMID 4016087, 17400359, 19588076].
- L-dopa is used to produce 4a-hydroxytetrahydrobiopterin, dopamine; L-dopaquinone [PMID 5294951, 10903891].
- L-dopachrome is used to produce 5,6-dihydroxyindole, 5,6-dihydroxyindole-2-carboxylic acid.
- 4-hydroxyphenylpyruvic acid is used to produce 2-hydroxy-3-(4-hydroxyphenyl)prop-2-enoic acid, 2-oxoglutaric acid, L-tyrosine, carbon dioxide, homogentisic acid.
- L-glutamic acid is used to produce 2-oxoglutaric acid, L-tyrosine.
- L-dopaquinone is used to produce leucodopachrome [PMID 5294951, 16743827, 18435614, 18920770].
- L-aspartic acid is used to produce L-glutamic acid, oxaloacetic acid.
- L-tyrosine is used to produce 4-hydroxyphenylpyruvic acid, L-glutamic acid, tyramine.
- dopamine is used to produce (R)-noradrenaline, 3,4-dihydroxyphenylacetaldehyde, 3-Methoxytyramine, ammonia, catechol, dehydroascorbic acid, hydrogen peroxide, water.
- (R)-noradrenaline is used to produce (R)-adrenaline, 3,4-dihydroxymandelaldehyde, S-adenosyl-L-homocysteine, Thuringione, ammonia, catechol, hydrogen peroxide.
- Each of 5,6-dihydroxyindole-2-carboxylic acid, indole-5,6-quinone is used to produce Melanin.
- 5,6-dihydroxyindole is used to produce indole-5,6-quinone.
- 3,4-dihydroxymandelic acid is used to produce Vanillylmandelic acid, catechol.
- 3,4-dihydroxymandelaldehyde is used to produce 3,4-dihydroxyphenylethyleneglycol [PMID 3466164]; 3,4-dihydroxymandelic acid [PMID 3466164, 10424772, 11790142, 11958479, 12604221, 12616643].
- 3-methoxy-4-hydroxyphenylglycolaldehyde is used to produce Vanillylmandelic acid.
- 3,4-dihydroxyphenylacetaldehyde is used to produce (3,4-dihydroxyphenyl)acetic acid.
- (4-hydroxy-3-methoxyphenyl)acetaldehyde is used to produce 4-hydroxyphenylacetic acid; homovanillic acid [PMID 1898068, 6422947, 9732974, 17379813, 18621017].
- guaiacol is used to produce 3-Methoxytyramine, N(2)-[4-(indol-3-yl)butanoyl]-L-glutamine, Thuringione, Vanillylmandelic acid, Vanylglycol, catechol, homovanillic acid.
- (R)-adrenaline is used to produce 3,4-dihydroxymandelaldehyde, N(2)-[4-(indol-3-yl)butanoyl]-L-glutamine, catechol, hydrogen peroxide, methylamine.
- L-ascorbic acid is used to produce (R)-noradrenaline, dehydroascorbic acid, water.
- 2-oxoglutaric acid is used to produce 4-hydroxyphenylpyruvic acid, L-glutamic acid, oxaloacetic acid.
- (3,4-dihydroxyphenyl)acetic acid is used to produce catechol, homovanillic acid.
- homogentisic acid is used to produce 4-maleylacetoacetic acid.
- 4-maleylacetoacetic acid is used to produce 4-fumarylacetoacetic acid.
- leucodopachrome is used to produce L-dopachrome.
- 3-Methoxytyramine is used to produce (4-hydroxy-3-methoxyphenyl)acetaldehyde, ammonia, hydrogen peroxide.
- ADH1A controls production of 3,4-dihydroxyphenylethyleneglycol [PMID 3466164].
- ALDH3A1 controls production of 4-hydroxyphenylacetic acid, Vanillylmandelic acid; 3,4-dihydroxymandelic acid [PMID 10424772, 12616643]; homovanillic acid [PMID 6422947, 9732974].
- AOC1 controls production of ammonia [PMID 19764817]; hydrogen peroxide [PMID 2051998, 3111885, 7040832, 8144586, 8920635, 9119395 and 11 more]; (4-hydroxy-3-methoxyphenyl)acetaldehyde.
- COMT controls production of 3-Methoxytyramine, N(2)-[4-(indol-3-yl)butanoyl]-L-glutamine, Thuringione, Vanillylmandelic acid, Vanylglycol, catechol; homovanillic acid [PMID 1847521, 13416264].
- DBH controls production of (R)-noradrenaline, dehydroascorbic acid, water.
- DCT controls production of 5,6-dihydroxyindole-2-carboxylic acid.
- DDC controls production of 4a-hydroxytetrahydrobiopterin, dopamine, tyramine.
- FAH controls production of acetoacetic acid, fumaric acid.
- GOT1 controls production of L-glutamic acid, oxaloacetic acid.
- GSTZ1 controls production of 4-fumarylacetoacetic acid.
- HAAO controls production of (3,4-dihydroxyphenyl)acetic acid.
- HGD controls production of 4-maleylacetoacetic acid.
- HPD controls production of carbon dioxide, homogentisic acid.
- MAOA controls production of ammonia [PMID 4398930, 6408492, 8211186, 8515683]; hydrogen peroxide [PMID 2764901, 3996536, 4156831, 4398930, 6408492, 8211186 and 12 more]; methylamine; 3,4-dihydroxymandelaldehyde [PMID 8211186, 8920635, 9653080, 15035803]; 3-methoxy-4-hydroxyphenylglycolaldehyde [PMID 3996536, 8920635, 9653080, 15035803]; 3,4-dihydroxyphenylacetaldehyde [PMID 8920635, 9653080, 11812236, 15035803]; (4-hydroxy-3-methoxyphenyl)acetaldehyde [PMID 10867119].
- MIF controls production of 2-hydroxy-3-(4-hydroxyphenyl)prop-2-enoic acid.
- PNMT controls production of (R)-adrenaline, S-adenosyl-L-homocysteine.
- TAT controls production of 2-oxoglutaric acid, 4-hydroxyphenylpyruvic acid, L-glutamic acid; L-tyrosine [PMID 1973834].
- TYR controls production of L-dopa [PMID 5294951]; L-dopaquinone [PMID 4853153, 5294951, 6766744, 9770375, 11812790, 12028586 and 4 more]; 5,6-dihydroxyindole, Melanin, dopamine, indole-5,6-quinone.
- Each of 3,4-dihydroxyphenylethyleneglycol, (R)-noradrenaline, 3,4-dihydroxymandelic acid reacts with guaiacol.
- 5,6,7,8-tetrahydrobiopterin reacts with L-dopa.
- water reacts with 4-fumarylacetoacetic acid.
- dioxygen reacts with 4-hydroxyphenylpyruvic acid, L-ascorbic acid, dopamine, homogentisic acid.
- S-adenosyl-L-methionine reacts with (R)-noradrenaline.
- 4-hydroxyphenylpyruvic acid reacts with L-glutamic acid.
- Each of L-aspartic acid, L-tyrosine reacts with 2-oxoglutaric acid.
- dopamine reacts with L-ascorbic acid, guaiacol.
- guaiacol reacts with (3,4-dihydroxyphenyl)acetic acid, (R)-adrenaline.

Genes (18): ADH1A, ALDH3A1, AOC1, COMT, DBH, DCT, DDC, FAH, GOT1, GSTZ1, HAAO, HGD, HPD, MAOA, MIF, PNMT, TAT, TYR
Small molecules (52): (3,4-dihydroxyphenyl)acetic acid; (4-hydroxy-3-methoxyphenyl)acetaldehyde; (R)-adrenaline; (R)-noradrenaline; 2-hydroxy-3-(4-hydroxyphenyl)prop-2-enoic acid; 2-oxoglutaric acid; 3,4-dihydroxymandelaldehyde; 3,4-dihydroxymandelic acid; 3,4-dihydroxyphenylacetaldehyde; 3,4-dihydroxyphenylethyleneglycol; 3-Methoxytyramine; 3-methoxy-4-hydroxyphenylglycolaldehyde; 4-fumarylacetoacetic acid; 4-hydroxyphenylacetic acid; 4-hydroxyphenylpyruvic acid; 4-maleylacetoacetic acid; 4a-hydroxytetrahydrobiopterin; 5,6,7,8-tetrahydrobiopterin; 5,6-dihydroxyindole; 5,6-dihydroxyindole-2-carboxylic acid; L-ascorbic acid; L-aspartic acid; L-dopa; L-dopachrome; L-dopaquinone; L-glutamic acid; L-tyrosine; Melanin; N(2)-[4-(indol-3-yl)butanoyl]-L-glutamine; S-adenosyl-L-homocysteine; S-adenosyl-L-methionine; Thuringione; Vanillylmandelic acid; Vanylglycol; acetoacetic acid; ammonia; carbon dioxide; catechol; dehydroascorbic acid; dioxygen; dopamine; fumaric acid; guaiacol; homogentisic acid; homovanillic acid; hydrogen peroxide; indole-5,6-quinone; leucodopachrome; methylamine; oxaloacetic acid; tyramine; water

Pathway: Monoamine Oxidase-A Deficiency (MAO-A)